Cyp3a11 (MGI:MGI:88609)
Organism: Mus musculus
Type: Gene Ontology causal activity model

Annotated activities:
- Cyp3a11 acts causally upstream of or within response to bacterium [expression pattern: PMID 23012479]
- Cyp3a11 has monooxygenase activity [direct assay: PMID 14642533]